MNXR155017: Cholic acid 3-sulfate transport via bicarbonate countertransport

Reaction: Cholic acid 3-sulfate [side 1] + hydrogencarbonate [side 2] = Cholic acid 3-sulfate [side 2] + hydrogencarbonate [side 1]
Mass and charge balanced. Transport between compartments.

The same reaction in each source database:
- BiGG CA3St (Cholic acid 3-sulfate transport via bicarbonate countertransport): Bicarbonate [extracellular] + Cholic acid 3-sulfate [cytosol] = Bicarbonate [cytosol] + Cholic acid 3-sulfate [extracellular]
